EC 3.5.3.6: arginine deiminase (BRENDA) (part 2 of 5)
Reaction: L-arginine + H2O = L-citrulline + NH3

Protein in Pseudomonas plecoglossicida: arcA (A7LKB0) (isolated from soil) [Ni 2008]; arcA (A7LKB0) [Ni 2009, Jamil 2015, Cheng 2015]; studied in [Zhu 2010, Ni 2011]
Natural substrates and products in Pseudomonas plecoglossicida: L-arginine + H2O -> L-citrulline + NH3 (first step of the arginine deiminase pathway, overview) [Ni 2008]; the recombinant enzyme shows anti-tumor activity inhibiting growth of human Hep-G2 tumor cell line [Ni 2008]; L-arginine + H2O -> L-citrulline + NH3 [Jamil 2015, Cheng 2015]
Substrates and products in Pseudomonas plecoglossicida: L-arginine + H2O -> L-citrulline + NH3 [Ni 2008, Zhu 2010]; L-Arg + H2O -> citrulline + NH3 [Ni 2009]; L-Arg + H2O -> L-citrulline + NH3 [Ni 2011]
KM in Pseudomonas plecoglossicida: 0.7 mM for L-arginine (wild type enzyme, in 0.5 M phosphate buffer, pH 7.4, at 37°C) [Zhu 2010]; 1.2 mM for L-arginine (mutant enzyme H404R, in 0.5 M phosphate buffer, pH 7.4, at 37°C) [Zhu 2010]; 2.5 mM for L-arginine (mutant enzyme K5T/D44E/H404R, in 0.5 M phosphate buffer, pH 7.4, at 37°C) [Zhu 2010]; 2.88 mM for L-Arg (pH 6.0, 37°C, wild-type) [Ni 2011]; 0.16 mM for L-arginine (pH 7.4, 37°C, mutant enzyme A128T/H404/I410L/D38H/E298K/R243L) [Jamil 2015]; 0.52 mM for L-arginine (pH 7.4, 37°C, mutant enzyme A128T/H404/I410L/D38H/E298K) [Jamil 2015]; 0.59 mM for L-arginine (pH 7.4, 37°C, mutant enzyme A128T/H404/I410L/D38H/E298K/S245D) [Jamil 2015]; 0.62 mM for L-arginine (pH 7.4, 37°C, mutant enzyme A128T/H404/I410L/D38H/E298K/A276W) [Jamil 2015]; 0.65 mM for L-arginine (pH 7.4, 37°C, mutant enzyme A128T/H404/I410L) [Jamil 2015]
kcat in Pseudomonas plecoglossicida: 5.6 s-1 for L-arginine (wild type enzyme, in 0.5 M phosphate buffer, pH 7.4, at 37°C) [Zhu 2010]; 8.1 s-1 for L-arginine (mutant enzyme H404R, in 0.5 M phosphate buffer, pH 7.4, at 37°C) [Zhu 2010]; 22.5 s-1 for L-arginine (mutant enzyme K5T/D44E/H404R, in 0.5 M phosphate buffer, pH 7.4, at 37°C) [Zhu 2010]; 20.94 s-1 for L-arginine (pH 7.4, 37°C, mutant enzyme A128T/H404/I410L/D38H/E298K/A276W) [Jamil 2015]; 21.27 s-1 for L-arginine (pH 7.4, 37°C, mutant enzyme A128T/H404/I410L/D38H/E298K) [Jamil 2015]; 22.4 s-1 for L-arginine (pH 7.4, 37°C, mutant enzyme A128T/H404/I410L/D38H/E298K/S245D) [Jamil 2015]; 27.2 s-1 for L-arginine (pH 7.4, 37°C, mutant enzyme A128T/H404/I410L) [Jamil 2015]; 30.25 s-1 for L-arginine (pH 7.4, 37°C, mutant enzyme A128T/H404/I410L/D38H/E298K/R243L) [Jamil 2015]; 0.2 s-1 for L-arginine (pH 7.4, 37°C, wild-type enzyme) [Cheng 2015]; 11.64 s-1 for L-arginine (pH 7.4, 37°C, mutant enzyme K5T/D38H/D44E/A128T/E296K/H404R) [Cheng 2015]; 18.27 s-1 for L-arginine (pH 7.4, 37°C, mutant enzyme K30R/C37R/G129S/L148P/V291L) [Cheng 2015]; 21.1 s-1 for L-arginine (pH 7.4, 37°C, mutant enzyme K30R/C37R/L148P/V291L) [Cheng 2015]
kcat/KM in Pseudomonas plecoglossicida: 6.73 mM-1 s-1 for L-arginine (mutant enzyme H404R, in 0.5 M phosphate buffer, pH 7.4, at 37°C) [Zhu 2010]; 7.48 mM-1 s-1 for L-arginine (wild type enzyme, in 0.5 M phosphate buffer, pH 7.4, at 37°C) [Zhu 2010]; 9.05 mM-1 s-1 for L-arginine (mutant enzyme K5T/D44E/H404R, in 0.5 M phosphate buffer, pH 7.4, at 37°C) [Zhu 2010]; 33.77 mM-1 s-1 for L-arginine (pH 7.4, 37°C, mutant enzyme A128T/H404/I410L/D38H/E298K/A276W) [Jamil 2015]; 37.97 mM-1 s-1 for L-arginine (pH 7.4, 37°C, mutant enzyme A128T/H404/I410L/D38H/E298K/S245D) [Jamil 2015]; 40.93 mM-1 s-1 for L-arginine (pH 7.4, 37°C, mutant enzyme A128T/H404/I410L/D38H/E298K) [Jamil 2015]; 41.85 mM-1 s-1 for L-arginine (pH 7.4, 37°C, mutant enzyme A128T/H404/I410L) [Jamil 2015]; 189.06 mM-1 s-1 for L-arginine (pH 7.4, 37°C, mutant enzyme A128T/H404/I410L/D38H/E298K/R243L) [Jamil 2015]
Specific activity in Pseudomonas plecoglossicida: 0.476 µmol/min/mg (crude enzyme extract, IU/mg dry cell weight) [Ni 2008]; 4.76 µmol/min/mg (at pH 6.0 and 37°C) [Ni 2009]; 7.2 µmol/min/mg (pH 7.4, 37°C, mutant enzyme A128T/H404/I410L/D38H/E298K/Q162G) [Jamil 2015]; 8.34 µmol/min/mg (pH 7.4, 37°C, mutant enzyme A128T/H404/I410L/D38H/E298K/Q162T) [Jamil 2015]; 8.53 µmol/min/mg (pH 7.4, 37°C, mutant enzyme A128T/H404/I410L/D38H/E298K/Q162S) [Jamil 2015]; 8.75 µmol/min/mg (pH 7.4, 37°C, mutant enzyme A128T/H404/I410L/D38H/E298K) [Jamil 2015]; 9.92 µmol/min/mg (pH 7.4, 37°C, mutant A128T/H404R/I410L) [Jamil 2015]; 16.75 µmol/min/mg (pH 7.4, 37°C, mutant D38H/A128T/E296K/H404R/I410L) [Jamil 2015]; 93.4 µmol/min/mg (pH 7.4, 37°C, mutant D38H/A128T/E296K/H404R/I410L/A276W) [Jamil 2015]
Variants in Pseudomonas plecoglossicida: H404R (the mutant shows higher activity (1.8fold) and improved activity ratio at pH 7.4 to 6.4 (4.7fold) compared to the wild type ADI) [Zhu 2010]; K5T/D44E/H404R (at pH 7.4, the mutant has a 4times higher kcat value than the wild type ADI and retains about 50% of its activity relative to its pH optimum (pH 7.0), compared to about 10% in the case of the wild type ADI) [Zhu 2010]; A128T/H404R/I410L (in contrast to wild-type mutant shows very high activity activity at pH 7.4 and pH 6.0, Km (L-Arg) 0.43 at pH 6.0, Km (L-Arg) 0.65 at pH 7.4, pH optimum: 6.5) [Ni 2011]; R18L (mutant shows higher activity than wild-type at pH 7.4 and pH 6.0) [Ni 2011]; V10F (mutant shows higher activity than wild-type at pH 7.4 and pH 6.0) [Ni 2011]; D38H/A128T/E296K/H404R/I410L/A276W (compared with mutant enzyme D38H/A128T/E296K/H404R/I410L, the mutant enzyme D38H/A128T/E296K/H404R/I410L/A276W displays tremendous pH and thermal stability) [Jamil 2015]; D38H/A128T/E296K/H404R/I410L/R243L (compared with mutant enzyme D38H/A128T/E296K/H404R/I410L, the mutant enzyme D38H/A128T/E296K/H404R/I410L/R243L exhibits significantly enhanced specific activity and substrate binding affinity, as illustrated by the dramatically reduced Km value (0.16 mmol/l) and a more favorable free energy of L-arginine binding at physiological conditions) [Jamil 2015]; D38H/A128T/E296K/H404R/I410L/S245D (compared with mutant enzyme D38H/A128T/E296K/H404R/I410L, mutant enzyme D38H/A128T/E296K/H404R/I410L/S245D shows a significantly increased specific activity and a similar Km value at physiological conditions) [Jamil 2015]; K30R/C37R/G129S/L148P/V291L (91fold increase in kcat as compared to wild-type enzyme. More than two times reduced S0.5 value compared to mutant K5T/D38H/D44E/A128T/E296K/H404R) [Cheng 2015]; K30R/C37R/L148P/V291L (105fold increase in kcat as compared to wild-type enzyme, the mutant is a highly attractive candidate to be used as therapeutic protein for the treatment of arginine-auxotrophic melanomas) [Cheng 2015]; K5T/D38H/D44E/A128T/E296K/H404R (58fold increase in kcat as compared to wild-type enzyme) [Cheng 2015]
Subunits in Pseudomonas plecoglossicida: x * 49000, SDS-PAGE [Jamil 2015]
Molecular weight in Pseudomonas plecoglossicida: 46500 Da (deduced ADI protein sequence) [Ni 2009]; 49000 Da (SDS-PAGE) [Ni 2009, Jamil 2015]
pH optimum in Pseudomonas plecoglossicida: 6.5 [Ni 2008, Zhu 2010]; 6 [Ni 2009]; 6 (wild-type) [Ni 2011]; 6.5 (mutant A128T/H404R/I410L) [Ni 2011]; 7.4 (wild-type shows only 10% activity) [Ni 2011]; 6 (wild-type enzyme) [Jamil 2015]; 6.5 (mutant enzyme A128T/H404R/I410L, mutant enzyme D38H/A128T/E296K/H404R/I410L, mutant enzyme D38H/A128T/E296K/H404R/I410L/A276W) [Jamil 2015]; 7.4 (assay at) [Cheng 2015]
pH range in Pseudomonas plecoglossicida: 5-7.5 (maximal activity at pH 6.5, 50% of maximal activity at pH 7.0, 15% at pH 7.5) [Ni 2008]; 4.5-7 [Ni 2009]; 6.5-7.5 (a pH shift from 6.5 to 7.5 results in an approximately 80% drop in activity) [Zhu 2010]
Temperature optimum in Pseudomonas plecoglossicida: 37 °C [Ni 2009]; 32 °C (mutant enzyme A128T/H404R/I410L) [Jamil 2015]; 45 °C (mutant enzyme D38H/A128T/E296K/H404R/I410L) [Jamil 2015]; 62 °C (mutant enzyme D38H/A128T/E296K/H404R/I410L/A276W) [Jamil 2015]; 37 °C (assay at) [Cheng 2015]
Temperature range in Pseudomonas plecoglossicida: 20-50 °C [Ni 2009]
pH stability in Pseudomonas plecoglossicida: 4-8 (about 25% relative activity at pH 4.0, about 50% relative activity at pH 5.0, about 25% relative activity at pH 7.0, less than 10% relative activity at pH 8.0) [Ni 2009]
Thermal stability in Pseudomonas plecoglossicida: 5-60 °C (about 20% relative activity at 5°C, about 35% relative activity at 20°C, about 20% relative activity at 5°C, about 98% relative activity at 53°C, about 40% relative activity at 50°C, about 10% relative activity at 60°C) [Ni 2009]; 50 °C (half life: mutant enzyme A128T/H404R/I410L (3.8 h), mutant enzyme D38H/A128T/E296K/H404R/I410L (6.1 h), mutant enzyme D38H/A128T/E296K/H404R/I410L/A276W (6.6 h)) [Jamil 2015]; 55 °C (15 min, 50% loss of activity, mutant enzyme A128T/H404R/I410L) [Jamil 2015]; 56 °C (15 min, 50% loss of activity, mutant enzyme D38H/A128T/E296K/H404R/I410L) [Jamil 2015]; 58 °C (15 min, 50% loss of activity, mutant enzyme D38H/A128T/E296K/H404R/I410L/A276W) [Jamil 2015]; 60 °C (half life: mutant enzyme A128T/H404R/I410L (2.5 min), mutant enzyme D38H/A128T/E296K/H404R/I410L (4 min), mutant enzyme D38H/A128T/E296K/H404R/I410L/A276W (17.5 min)) [Jamil 2015]
Cloning in Pseudomonas plecoglossicida: expression in Escherichia coli strain BL21(DE3) [Ni 2008]; expressed in Escherichia coli strain BL21 with an N-terminal His6-tag [Ni 2009]; expressed in Escherichia BL21-Gold (DE3) cells [Zhu 2010]; expression in Escherichia coli JM109 [Jamil 2015]; expression in Escherichia coli [Cheng 2015]
Purification in Pseudomonas plecoglossicida: nickel-chelated agarose gel column chromatography [Ni 2009]; Super-Q column chromatography and Toyoperl HW-55S gel filtration [Zhu 2010]
Application in Pseudomonas plecoglossicida: medicine (the recombinant enzyme can effectively inhibit H22 tumor growth at a total dose of 5 U/mouse over a 2-week dosing period) [Ni 2009]; drug development (anti-tumor drug) [Jamil 2015]; drug development (arginine deiminase is a therapeutic protein for cancer therapy of arginine-auxotrophic tumors. An ammonia detection-based screening system for arginine deiminase activity improvement at low arginine concentrations is developed and validated by identifying variants of the Pseudomonas plecoglossicida arginine deiminase with improved activity at physiological arginine concentrations. Four amino acid substitutions are identified to reduce S0.5 values or increase kcat values. The antiproliferation activity of the improved enzyme variant K30R/C37R/L148P/V291L is investigated and compared to wild-type and mutant enzyme K5T/D38H/D44E/A128T/E296K/H404R by in vitro experiments with two relevant melanoma cell lines under physiological conditions. Pseudomonas plecoglossicida arginine deiminase variant K30R/C37R/L148P/V291L is a highly attractive candidate to be used as therapeutic protein for the treatment of arginine-auxotrophic melanomas) [Cheng 2015]
Names used in Pseudomonas plecoglossicida: ADI [Ni 2008, Zhu 2010, Jamil 2015]; PpADI [Ni 2011]

Protein in Porphyromonas gingivalis: studied in [Rodriguez 2009]
Natural substrates and products in Porphyromonas gingivalis: protein L-Arg + H2O -> protein L-citrulline + NH3 [Rodriguez 2009]
Substrates and products in Porphyromonas gingivalis: agmatine-L-Arg + H2O -> N5-carbamoyl-N2-[4-(carbamoylamino)butyl]-L-ornithine + NH3 (3.2% activity compared to L-Arg) [Rodriguez 2009]; benzoyl-L-arginine ethyl ester + H2O -> benzoyl-L-citrulline ethyl ester + NH3 (8.1% activity compared to L-Arg) [Rodriguez 2009]; bradykinin-L-Arg + H2O -> bradykinin-L-citrulline + NH3 (18.8% activity compared to L-Arg) [Rodriguez 2009]; D-Arg + H2O -> ? (26.4% activity compared to L-Arg) [Rodriguez 2009]; homoarginine + H2O -> (2S)-2-amino-6-[(aminocarbonyl)amino]hexanoic acid + NH3 (50% activity compared to L-Arg) [Rodriguez 2009]; KRPPGFSPL + H2O -> L-lysyl-N5-carbamoyl-L-ornithyl-L-prolyl-L-prolylglycyl-L-phenylalanyl-L-seryl-L-prolyl-L-leucine + NH3 (3.1% activity compared to L-Arg) [Rodriguez 2009]; L-Arg + H2O -> citrulline + NH3 (100% activity) [Rodriguez 2009]; L-arginine hydroxamate + H2O -> ? (68.2% activity compared to L-Arg) [Rodriguez 2009]; L-canavanine-L-Arg + H2O -> O-ureido-L-homoserine + NH3 (2.5% activity compared to L-Arg) [Rodriguez 2009]; L-Pro-L-Arg-L-Phe + H2O -> ? (3.4% activity compared to L-Arg) [Rodriguez 2009]; L-Pro-L-Phe-L-Arg + H2O -> ? (78.2% activity compared to L-Arg) [Rodriguez 2009]; no activity with Nomega,Nomega-dimethyl-L-arginine [Rodriguez 2009]; N-alpha-benzoyl-L-arginine + H2O -> N-alpha-benzoyl-L-citrulline + NH3 (54.5% activity compared to L-Arg) [Rodriguez 2009]; Nomega-hydroxy-L-arginine + H2O -> Nomega-hydroxy-L-citrulline + NH3 (2.1% activity compared to L-Arg) [Rodriguez 2009]
Cofactors in Porphyromonas gingivalis: PAD does not need a cofactor for catalysis and stability [Rodriguez 2009]
Metals and ions in Porphyromonas gingivalis: PAD is not a metalloenzyme [Rodriguez 2009]
Inhibitors (-) in Porphyromonas gingivalis: Cd2+ (53% inhibition at 1 mM Cd2+) [Rodriguez 2009]; Zn2+ (at 1 mM Zn2+, the enzyme activity is inhibited by 26%) [Rodriguez 2009]
KM in Porphyromonas gingivalis: 0.01-0.02 mM for N-alpha-benzoyl-L-arginine (in 50 mM CHES/HCl, pH 9.5 containing 10 mM dithiothreitol, at 37°C) [Rodriguez 2009]; 0.021 mM for bradykinin-L-Arg (in 50 mM CHES/HCl, pH 9.5 containing 10 mM dithiothreitol, at 37°C) [Rodriguez 2009]; 0.033 mM for bradykinin antagonist-L-Arg (in 50 mM CHES/HCl, pH 9.5 containing 10 mM dithiothreitol, at 37°C) [Rodriguez 2009]; 0.07 mM for L-Pro-L-Arg-L-Phe (in 50 mM CHES/HCl, pH 9.5 containing 10 mM dithiothreitol, at 37°C) [Rodriguez 2009]; 0.089 mM for L-Pro-L-Phe-L-Arg (in 50 mM CHES/HCl, pH 9.5 containing 10 mM dithiothreitol, at 37°C) [Rodriguez 2009]; 1.2 mM for L-Arg (in 50 mM CHES/HCl, pH 9.5 containing 10 mM dithiothreitol, at 37°C) [Rodriguez 2009]; 1.5 mM for Nomega-hydroxy-L-arginine (in 50 mM CHES/HCl, pH 9.5 containing 10 mM dithiothreitol, at 37°C) [Rodriguez 2009]; 1.9 mM for D-Arg (in 50 mM CHES/HCl, pH 9.5 containing 10 mM dithiothreitol, at 37°C) [Rodriguez 2009]; 4.7 mM for homoarginine [Rodriguez 2009]; 6 mM for L-canavanine-L-Arg (in 50 mM CHES/HCl, pH 9.5 containing 10 mM dithiothreitol, at 37°C) [Rodriguez 2009]; 6.9 mM for L-Arginine hydroxamate (in 50 mM CHES/HCl, pH 9.5 containing 10 mM dithiothreitol, at 37°C) [Rodriguez 2009]; 18 mM for benzoyl-L-arginine ethyl ester (in 50 mM CHES/HCl, pH 9.5 containing 10 mM dithiothreitol, at 37°C) [Rodriguez 2009]; 31 mM for agmatine-L-Arg [Rodriguez 2009]
kcat in Porphyromonas gingivalis: 0.0046 s-1 for Nomega-hydroxy-L-arginine (in 50 mM CHES/HCl, pH 9.5 containing 10 mM dithiothreitol, at 37°C) [Rodriguez 2009]; 0.0052 s-1 for L-canavanine-L-Arg (in 50 mM CHES/HCl, pH 9.5 containing 10 mM dithiothreitol, at 37°C) [Rodriguez 2009]; 0.0068 s-1 for bradykinin antagonist-L-Arg (in 50 mM CHES/HCl, pH 9.5 containing 10 mM dithiothreitol, at 37°C) [Rodriguez 2009]; 0.007 s-1 for agmatine-L-Arg [Rodriguez 2009]; 0.0075 s-1 for L-Pro-L-Arg-L-Phe (in 50 mM CHES/HCl, pH 9.5 containing 10 mM dithiothreitol, at 37°C) [Rodriguez 2009]; 0.019 s-1 for benzoyl-L-arginine ethyl ester (in 50 mM CHES/HCl, pH 9.5 containing 10 mM dithiothreitol, at 37°C) [Rodriguez 2009]; 0.043 s-1 for bradykinin-L-Arg (in 50 mM CHES/HCl, pH 9.5 containing 10 mM dithiothreitol, at 37°C) [Rodriguez 2009]; 0.058 s-1 for D-Arg (in 50 mM CHES/HCl, pH 9.5 containing 10 mM dithiothreitol, at 37°C) [Rodriguez 2009]; 0.11 s-1 for homoarginine [Rodriguez 2009]; 0.12 s-1 for N-alpha-benzoyl-L-arginine (in 50 mM CHES/HCl, pH 9.5 containing 10 mM dithiothreitol, at 37°C) [Rodriguez 2009]; 0.15 s-1 for L-Arginine hydroxamate (in 50 mM CHES/HCl, pH 9.5 containing 10 mM dithiothreitol, at 37°C) [Rodriguez 2009]; 0.17 s-1 for L-Pro-L-Phe-L-Arg (in 50 mM CHES/HCl, pH 9.5 containing 10 mM dithiothreitol, at 37°C) [Rodriguez 2009]; 0.22 s-1 for L-Arg (in 50 mM CHES/HCl, pH 9.5 containing 10 mM dithiothreitol, at 37°C) [Rodriguez 2009]
kcat/KM in Porphyromonas gingivalis: 0.00023 mM-1 s-1 for agmatine-L-Arg [Rodriguez 2009]; 0.00093 mM-1 s-1 for L-canavanine-L-Arg (in 50 mM CHES/HCl, pH 9.5 containing 10 mM dithiothreitol, at 37°C) [Rodriguez 2009]; 0.00099 mM-1 s-1 for benzoyl-L-arginine ethyl ester (in 50 mM CHES/HCl, pH 9.5 containing 10 mM dithiothreitol, at 37°C) [Rodriguez 2009]; 0.003 mM-1 s-1 for Nomega-hydroxy-L-arginine (in 50 mM CHES/HCl, pH 9.5 containing 10 mM dithiothreitol, at 37°C) [Rodriguez 2009]; 0.022 mM-1 s-1 for L-Arginine hydroxamate (in 50 mM CHES/HCl, pH 9.5 containing 10 mM dithiothreitol, at 37°C) [Rodriguez 2009]; 0.024 mM-1 s-1 for homoarginine [Rodriguez 2009]; 0.031 mM-1 s-1 for D-Arg (in 50 mM CHES/HCl, pH 9.5 containing 10 mM dithiothreitol, at 37°C) [Rodriguez 2009]; 0.11 mM-1 s-1 for L-Pro-L-Arg-L-Phe (in 50 mM CHES/HCl, pH 9.5 containing 10 mM dithiothreitol, at 37°C) [Rodriguez 2009]; 0.19 mM-1 s-1 for L-Arg (in 50 mM CHES/HCl, pH 9.5 containing 10 mM dithiothreitol, at 37°C) [Rodriguez 2009]; 0.21 mM-1 s-1 for bradykinin antagonist-L-Arg (in 50 mM CHES/HCl, pH 9.5 containing 10 mM dithiothreitol, at 37°C) [Rodriguez 2009]; 1.9 mM-1 s-1 for L-Pro-L-Phe-L-Arg (in 50 mM CHES/HCl, pH 9.5 containing 10 mM dithiothreitol, at 37°C) [Rodriguez 2009]; 2.1 mM-1 s-1 for bradykinin-L-Arg (in 50 mM CHES/HCl, pH 9.5 containing 10 mM dithiothreitol, at 37°C) [Rodriguez 2009]; 6-12 mM-1 s-1 for N-alpha-benzoyl-L-arginine (in 50 mM CHES/HCl, pH 9.5 containing 10 mM dithiothreitol, at 37°C) [Rodriguez 2009]
Specific activity in Porphyromonas gingivalis: 0.000345 µmol/min/mg (crude extract, pH 9.5, at 37°C) [Rodriguez 2009]; 0.175 µmol/min/mg (after purification, pH 9.5, at 37°C) [Rodriguez 2009]
Molecular weight in Porphyromonas gingivalis: 51000 Da (purified recombinant truncated PAD (missing 43 N-terminal amino acid residues but including Xpress and poly-His tags), SDS-PAGE) [Rodriguez 2009]; 53000 Da (active enzyme, gel filtration) [Rodriguez 2009]; 60880 Da (truncated PAD with its poly-His and Xpress epitope tags, calculated from amino acid sequence) [Rodriguez 2009]; 60890 Da (MALDI-TOF mass spectrometry) [Rodriguez 2009]
pH optimum in Porphyromonas gingivalis: 9.5 [Rodriguez 2009]
pH range in Porphyromonas gingivalis: 6-11 (38.5% activity remaining at pH 6.0 and 3.4% activity remaining at pH 11.0) [Rodriguez 2009]
Temperature optimum in Porphyromonas gingivalis: 55 °C [Rodriguez 2009]
pH stability in Porphyromonas gingivalis: 7-9.5 (the enzyme at 13 mg/ml remains active at pH 7.0, 8.0 and 9.5 for several days at 25°C) [Rodriguez 2009]
Thermal stability in Porphyromonas gingivalis: 4 °C (PAD is cold sensitive, it aggregates within 30 min at 4°C, but aggregated PAD displays variable activity for up to one week after re-suspension with storage buffer) [Rodriguez 2009]; 100 °C (no product formation is observed in reaction mixtures containing the PAD sample that have been boiled) [Rodriguez 2009]
Storage in Porphyromonas gingivalis: 25°C or -80°C, in the presence of 0.5 mM 2-mercaptoethanol or 1 mM dithiothreitol and 0.1% (w/v) sodium azide in 50 mM potassium phosphate buffer (pH 7.8), 2 weeks, no appreciable loss of activity [Rodriguez 2009]; 4°C or -20°C, in the presence of 0.5 mM 2-mercaptoethanol or 1 mM dithiothreitol and 0.1% (w/v) sodium azide in 50 mM potassium phosphate buffer (pH 7.8), 2 weeks, aggregation of the protein occurs [Rodriguez 2009]
Cloning in Porphyromonas gingivalis: two recombinant forms of the Porphyromonas gingivalis PAD, a truncated form with a 43-amino acid N-terminal deletion and the full-length form of PAD, are expressed in Escherichia coli BL21 Star (DE3)pLysS cells [Rodriguez 2009]
Purification in Porphyromonas gingivalis: Ni+-NTA resin column chromatography, ultrafiltration, and gel filtration [Rodriguez 2009]
Names used in Porphyromonas gingivalis: PAD [Rodriguez 2009]; peptidylarginine deiminase [Rodriguez 2009]

Protein in Aspergillus fumigatus: studied in [El-Sayed 2015]
Substrates and products in Aspergillus fumigatus: L-alanine + H2O -> ? + NH3 [El-Sayed 2015]; L-arginine + H2O -> L-citrulline + NH3 [El-Sayed 2015]; L-lysine + H2O -> ? + NH3 [El-Sayed 2015]
Inhibitors (-) in Aspergillus fumigatus: 6-diazo-5-oxo-norleucine [El-Sayed 2015]; hydroxylamine [El-Sayed 2015]; iodoacetate [El-Sayed 2015]; propargylglycine [El-Sayed 2015]
Ki in Aspergillus fumigatus: 0.343 mM for hydroxylamine (pH 7.0, 45°C, soluble enzyme) [El-Sayed 2015]; 0.387 mM for iodoacetate (pH 7.0, 45°C, soluble enzyme) [El-Sayed 2015]; 0.4511 mM for iodoacetate (pH 7.0, 45°C, PEGylated enzyme) [El-Sayed 2015]; 0.481 mM for propargylglycine (pH 7.0, 45°C, soluble enzyme) [El-Sayed 2015]; 0.615 mM for hydroxylamine (pH 7.0, 45°C, enzyme covalently immobilized on dextran) [El-Sayed 2015]; 0.783 mM for propargylglycine (pH 7.0, 45°C, enzyme covalently immobilized on dextran) [El-Sayed 2015]; 1.164 mM for hydroxylamine (pH 7.0, 45°C, PEGylated enzyme) [El-Sayed 2015]; 1.215 mM for 6-diazo-5-oxo-norleucine (pH 7.0, 45°C, soluble enzyme) [El-Sayed 2015]; 2.081 mM for 6-diazo-5-oxo-norleucine (pH 7.0, 45°C, enzyme covalently immobilized on dextran) [El-Sayed 2015]; 2.232 mM for 6-diazo-5-oxo-norleucine (pH 7.0, 45°C, PEGylated enzyme) [El-Sayed 2015]; 2.291 mM for iodoacetate (pH 7.0, 45°C, enzyme covalently immobilized on dextran) [El-Sayed 2015]; 2.739 mM for propargylglycine (pH 7.0, 45°C, PEGylated enzyme) [El-Sayed 2015]
IC50 in Aspergillus fumigatus: 1.9 mM for iodoacetate (pH 7.0, 45°C, PEGylated enzyme) [El-Sayed 2015]; 1.98 mM for hydroxylamine (pH 7.0, 45°C, enzyme covalently immobilized on dextran) [El-Sayed 2015]; 2.3 mM for hydroxylamine (pH 7.0, 45°C, soluble enzyme) [El-Sayed 2015]; 2.52 mM for propargylglycine (pH 7.0, 45°C, enzyme covalently immobilized on dextran) [El-Sayed 2015]; 2.6 mM for iodoacetate (pH 7.0, 45°C, soluble enzyme) [El-Sayed 2015]; 3.22 mM for propargylglycine (pH 7.0, 45°C, soluble enzyme) [El-Sayed 2015]; 4.9 mM for hydroxylamine (pH 7.0, 45°C, PEGylated enzyme) [El-Sayed 2015]; 6.7 mM for 6-diazo-5-oxo-norleucine (pH 7.0, 45°C, enzyme covalently immobilized on dextran) [El-Sayed 2015]; 7.39 mM for iodoacetate (pH 7.0, 45°C, enzyme covalently immobilized on dextran) [El-Sayed 2015]; 8.15 mM for 6-diazo-5-oxo-norleucine (pH 7.0, 45°C, soluble enzyme) [El-Sayed 2015]; 9.4 mM for 6-diazo-5-oxo-norleucine (pH 7.0, 45°C, PEGylated enzyme) [El-Sayed 2015]; 11.54 mM for propargylglycine (pH 7.0, 45°C, PEGylated enzyme) [El-Sayed 2015]
KM in Aspergillus fumigatus: 8.66 mM for L-alanine (pH 7.0, 45°C, soluble enzyme) [El-Sayed 2015]; 8.76 mM for L-arginine (pH 7.0, 45°C, soluble enzyme) [El-Sayed 2015]; 12.34 mM for L-lysine (pH 7.0, 45°C, soluble enzyme) [El-Sayed 2015]; 15.48 mM for L-lysine (pH 7.0, 45°C, enzyme covalently immobilized on dextran) [El-Sayed 2015]; 15.48 mM for L-alanine (pH 7.0, 45°C, PEGylated enzyme) [El-Sayed 2015]; 15.57 mM for L-arginine (pH 7.0, 45°C, PEGylated enzyme) [El-Sayed 2015]; 18.42 mM for L-lysine (pH 7.0, 45°C, PEGylated enzyme) [El-Sayed 2015]; 22.52 mM for L-arginine (pH 7.0, 45°C, enzyme covalently immobilized on dextran) [El-Sayed 2015]; 23.21 mM for L-alanine (pH 7.0, 45°C, enzyme covalently immobilized on dextran) [El-Sayed 2015]
kcat in Aspergillus fumigatus: 0.0024 s-1 for L-alanine (pH 7.0, 45°C, soluble enzyme) [El-Sayed 2015]; 0.0033 s-1 for L-lysine (pH 7.0, 45°C, enzyme covalently immobilized on dextran) [El-Sayed 2015]; 0.0034 s-1 for L-alanine (pH 7.0, 45°C, PEGylated enzyme) [El-Sayed 2015]; 0.004 s-1 for L-lysine (pH 7.0, 45°C, soluble enzyme) [El-Sayed 2015]; 0.0041 s-1 for L-arginine (pH 7.0, 45°C, enzyme covalently immobilized on dextran) [El-Sayed 2015]; 0.0043 s-1 for L-lysine (pH 7.0, 45°C, PEGylated enzyme) [El-Sayed 2015]; 0.00475 s-1 for L-arginine (pH 7.0, 45°C, PEGylated enzyme) [El-Sayed 2015]; 0.00478 s-1 for L-arginine (pH 7.0, 45°C, soluble enzyme) [El-Sayed 2015]; 0.006 s-1 for L-alanine (pH 7.0, 45°C, enzyme covalently immobilized on dextran) [El-Sayed 2015]
kcat/KM in Aspergillus fumigatus: 0.00018 mM-1 s-1 for L-arginine (pH 7.0, 45°C, enzyme covalently immobilized on dextran) [El-Sayed 2015]; 0.000215 mM-1 s-1 for L-lysine (pH 7.0, 45°C, enzyme covalently immobilized on dextran) [El-Sayed 2015]; 0.000215 mM-1 s-1 for L-alanine (pH 7.0, 45°C, PEGylated enzyme) [El-Sayed 2015]; 0.000235 mM-1 s-1 for L-lysine (pH 7.0, 45°C, PEGylated enzyme) [El-Sayed 2015]; 0.000258 mM-1 s-1 for L-alanine (pH 7.0, 45°C, enzyme covalently immobilized on dextran) [El-Sayed 2015]; 0.000277 mM-1 s-1 for L-alanine (pH 7.0, 45°C, soluble enzyme) [El-Sayed 2015]; 0.0003 mM-1 s-1 for L-arginine (pH 7.0, 45°C, PEGylated enzyme) [El-Sayed 2015]; 0.00032 mM-1 s-1 for L-lysine (pH 7.0, 45°C, soluble enzyme) [El-Sayed 2015]; 0.00055 mM-1 s-1 for L-arginine (pH 7.0, 45°C, soluble enzyme) [El-Sayed 2015]
Specific activity in Aspergillus fumigatus: 18 µmol/min/mg (pH 7.0, 45°C, enzyme covalently immobilized on dextran) [El-Sayed 2015]; 21.5 µmol/min/mg (pH 7.0, 45°C, PEGylated enzyme) [El-Sayed 2015]; 26.7 µmol/min/mg (pH 7.0, 45°C, soluble enzyme) [El-Sayed 2015]
Subunits in Aspergillus fumigatus: homodimer (2 * 50000, SDS-PAGE) [El-Sayed 2015]
Molecular weight in Aspergillus fumigatus: 100000-110000 Da (gel filtration) [El-Sayed 2015]
Thermal stability in Aspergillus fumigatus: 40 °C (soluble enzyme (t1/2: 12.1 h), EGylated enzyme (t1/2: 14.6 h), enzyme covalently immobilized on dextran (13.9 h)) [El-Sayed 2015]; 50 °C (PEGylated enzyme displays twofold resistance to thermal denaturation (t1/2: 13.9 h) compared to soluble enzyme (t1/2: 8.3 h)) [El-Sayed 2015]; 60 °C (soluble enzyme (t1/2: 5.7 h), EGylated enzyme (t1/2: 12.1 h), enzyme covalently immobilized on dextran (12.1 h)) [El-Sayed 2015]; 70 °C (thermal stability of PEGylated enzyme (9.1 h) is increased by 1.7fold. Similar stability to enzyme covalently immobilized on dextran (5.7 h) with the soluble enzyme (5.6 h)) [El-Sayed 2015]
Stability in Aspergillus fumigatus: upon proteolysis for 30 min, the residual activity of the soluble enzyme, the PEGylated enzyme, and the enzyme covalently immobilized on dextran is 8.0%, 32.0%, and 20.0% for proteinase K and 10.0%, 52.0%, and 90.0% for acid protease, respectively [El-Sayed 2015]
Application in Aspergillus fumigatus: drug development (L-arginine deiminase has a powerful anticancer activity against various tumors, via arginine depletion, arresting the cell cycle at G1 phase. The free and PEGylated enzyme exhibits a similar cytotoxic efficacy against HCT, HEP-G2, and MCF7 cells, lower than the cytotoxic efficacy of to enzyme covalently immobilized on dextran. The in vitro anticancer activity of the enzyme against HCT, MCF7, and HEPG-2 cells is increased by five-, three-, and threefold upon covalent modification by dextran) [El-Sayed 2015]

Protein in Giardia intestinalis: Q27657 [Knodler 1998, Li 2009, Trejo-Soto 2016]; studied in [Schofield 1990, Ni 2008, Li 2008a]
Reaction and mechanism in Giardia intestinalis: L-arginine + H2O = L-citrulline + NH3 (the chemical mechanism for ADI catalysis involves initial formation and subsequent hydrolysis of a Cys-alkylthiouronium ion intermediate) [Li 2008a]
Natural substrates and products in Giardia intestinalis: L-Arg + H2O -> citrulline + NH3 (enzyme of catabolism of Arg to citrulline in the arginine dihydrolase pathway) [Knodler 1998]; L-Arg + H2O -> citrulline + NH3 (enzyme of the arginine dihydrolase pathway. Arginine metabolism via this pathway plays a significant role in energy metabolism by providing a site for anaerobic substrate level phosphorylation) [Schofield 1990]; L-arginine + H2O -> L-citrulline + NH3 (first step of the arginine deiminase pathway, overview) [Ni 2008]; L-arginine + H2O -> L-citrulline + NH3 [Li 2008a, Trejo-Soto 2016]
Substrates and products in Giardia intestinalis: L-Arg + H2O => L-citrulline + NH3 [Knodler 1998]; L-Arg + H2O -> L-citrulline + NH3 [Schofield 1990]; L-arginine + H2O -> L-citrulline + NH3 [Ni 2008, Li 2009]; L-canavanine + H2O -> O-ureido-L-homoserine + NH3 (two competing pathways, slow substrate inhibition or irreversible inhibition, branch at the Cys-alkylthiouronium ion intermediate: one pathway leads to direct formation of O-ureido-L-homoserine via a reactive thiouronium intermediate. The other pathway leads to an inactive form of the enzyme, a Cys-alkylisothiourea adduct, mechanism and structure, overview) [Li 2008a]; L-arginine ethyl ester + H2O -> ? [Li 2009]; does not accept agmatine, L-homoarginine, Nalpha-benzoyl-L-arginine ethyl ester as substrate [Li 2009]; Nalpha-benzoyl-L-arginine + H2O -> ? [Li 2009]; Nomega-amino-L-arginine + H2O -> hydrazine + L-citrulline [Li 2009]
Inhibitors (-) in Giardia intestinalis: agmatine [Knodler 1998]; L-canavanine [Knodler 1998]; L-homoarginine [Knodler 1998]; L-ornithine [Knodler 1998]; putrescine [Knodler 1998]; L-canavanine (two competing pathways, slow substrate inhibition or irreversible inhibition, branch at the Cys-alkylthiouronium ion intermediate: one pathway leads to direct formation of O-ureido-L-homoserine via a reactive thiouronium intermediate. The other pathway leads to an inactive form of the enzyme, a Cys-alkylisothiourea adduct, mechanism and structure, overview) [Li 2008a]; (2S)-2-amino-5-(N''-cyanocarbamimidamido)pentanoic acid [Li 2009]; agmatine (very weak, mixed-type inhibitor) [Li 2009]; Nomega-cyano-L-arginine does not inhibit Giardia lamblia arginine deiminase [Li 2009]; S-nitroso-L-homocysteine (active site directed, irreversible inhibitor) [Li 2009]
Ki in Giardia intestinalis: 40 mM for S-nitroso-L-homocysteine (in 50 mM K+-HEPES (pH 7.5), at 25°C) [Li 2009]
KM in Giardia intestinalis: 0.3 mM for L-Arg [Schofield 1990]; 0.16 mM for L-arginine (pH 7.5, 25°C) [Li 2008a]; 1.9 mM for L-canavanine (pH 7.5, 25°C) [Li 2008a]; 0.002 mM for Nomega-amino-L-arginine (in 50 mM K+-HEPES (pH 7.5), at 25°C) [Li 2009]; 0.16 mM for L-arginine (in 50 mM K+-HEPES (pH 7.5), at 25°C) [Li 2009]; 2.1 mM for L-arginine ethyl ester (in 50 mM K+-HEPES (pH 7.5), at 25°C) [Li 2009]
kcat in Giardia intestinalis: 0.32 s-1 for L-canavanine (pH 7.5, 25°C) [Li 2008a]; 2.6 s-1 for L-arginine (pH 7.5, 25°C) [Li 2008a]; 0.58 s-1 for Nomega-amino-L-arginine (in 50 mM K+-HEPES (pH 7.5), at 25°C) [Li 2009]; 2.3 s-1 for L-arginine ethyl ester (in 50 mM K+-HEPES (pH 7.5), at 25°C) [Li 2009]; 2.5 s-1 for Nalpha-benzoyl-L-arginine (in 50 mM K+-HEPES (pH 7.5), at 25°C) [Li 2009]; 2.6 s-1 for L-arginine (in 50 mM K+-HEPES (pH 7.5), at 25°C) [Li 2009]
kcat/KM in Giardia intestinalis: 0.29 mM-1 s-1 for Nomega-amino-L-arginine (in 50 mM K+-HEPES (pH 7.5), at 25°C) [Li 2009]; 2.3 mM-1 s-1 for Nalpha-benzoyl-L-arginine (in 50 mM K+-HEPES (pH 7.5), at 25°C) [Li 2009]; 16 mM-1 s-1 for L-arginine (in 50 mM K+-HEPES (pH 7.5), at 25°C) [Li 2009]
Specific activity in Giardia intestinalis: 36.5 µmol/min/mg (recombinant enzyme) [Knodler 1998]; 36.5 µmol/min/mg (purified recombinant enzyme) [Ni 2008]; 41 µmol/min/mg (purified native enzyme) [Ni 2008]
Function in Giardia intestinalis: physiological function (the enzyme is involved in the energy production and defense of this protozoan parasite) [Trejo-Soto 2016]
Variants in Giardia intestinalis: C424A (catalytically inactive) [Li 2009]
Subunits in Giardia intestinalis: dimer (2 * 66000, SDS-PAGE) [Knodler 1998]; dimer (homodimer) [Ni 2008]; homodimer (2 * 64189, calculated from amino acid sequence) [Li 2009]; homodimer (2 * 64190, ESI-MS analysis) [Li 2009]; homodimer (generation of a theoretical model of the homodimer 3D structure of the enzyme using computational techniques and homology modeling) [Trejo-Soto 2016]
Molecular weight in Giardia intestinalis: 66000 Da (2 * 66000, SDS-PAGE) [Knodler 1998]; 140000 Da (gel filtration) [Knodler 1998]; 124000 Da [Ni 2008]; 64189 Da (2 * 64189, calculated from amino acid sequence) [Li 2009]; 64190 Da (2 * 64190, ESI-MS analysis) [Li 2009]; 127000 Da (gel filtration) [Li 2009]
pH optimum in Giardia intestinalis: 7.5 [Li 2008a, Li 2009]
pH range in Giardia intestinalis: 5.5-9 (the kcat value is maximal from pH 5.5 to pH 9.0) [Li 2009]; 6-8 (the kcat_Km value is maximal between pH 6.0 and 8.0) [Li 2009]
Temperature optimum in Giardia intestinalis: 25 °C (assay at) [Li 2008a]
Cloning in Giardia intestinalis: expression in Escherichia coli [Knodler 1998]; expression of His-tagged in Escherichia coli [Ni 2008]; expressed in Escherichia coli BL21 Star(DE3) cells [Li 2009]
Purification in Giardia intestinalis: recombinant enzyme [Knodler 1998]; native enzyme, and recombinant His-tagged enzyme from Escherichia coli by metal chelating affinity chromatography in a single step [Ni 2008]; DEAE-cellulose column chromatography and butyl-Sepharose column chromatography [Li 2009]
Application in Giardia intestinalis: drug development (the lack of this enzyme in the human host makes arginine deiminase an attractive target for drug design against Giardia intestinalis) [Trejo-Soto 2016]
Names used in Giardia intestinalis: ADI [Ni 2008, Li 2008a]

References:
[Knodler 1998] Knodler, L.A.; Sekyere, E.O.; Stewart, T.S.; Schofield, P.J.; Edwards, M.R. Cloning and expression of a prokaryotic enzyme, arginine deiminase, from primitive eukaryote Giardia intestinalis (1998), J. Biol. Chem., 273, 4470-4477.
[Schofield 1990] Schofield, P.J.; Costello, M.; Edwards, M.R.; OæSullivan, W.J. The arginine dihydrolase pathway is present in Giardia intestinalis (1990), Int. J. Parasitol., 20, 697-699.
[Ni 2008] Ni, Y.; Schwaneberg, U.; Sun, Z. Arginine deiminase, a potential anti-tumor drug (2008), Cancer Lett., 261, 1-11.
[Li 2008a] Li, L.; Li, Z.; Chen, D.; Lu, X.; Feng, X.; Wright, E.C.; Solberg, N.O.; Dunaway-Mariano, D.; Mariano, P.S.; Galkin, A.; Kulakova, L.; Herzberg, O.; Green-Church, K.B.; Zhang, L. Inactivation of microbial arginine deiminases by L-canavanine (2008), J. Am. Chem. Soc., 130, 1918-1931.
[Ni 2009] Ni, Y.; Li, Z.; Sun, Z.; Zheng, P.; Liu, Y.; Zhu, L.; Schwaneberg, U. Expression of arginine deiminase from Pseudomonas plecoglossicida CGMCC2039 in Escherichia coli and its anti-tumor activity (2009), Curr. Microbiol., 58, 593-598.
[Rodriguez 2009] Rodriguez, S.B.; Stitt, B.L.; Ash, D.E. Expression of peptidylarginine deiminase from Porphyromonas gingivalis in Escherichia coli: enzyme purification and characterization (2009), Arch. Biochem. Biophys., 488, 14-22.
[Li 2009] Li, Z.; Kulakova, L.; Li, L.; Galkin, A.; Zhao, Z.; Nash, T.E.; Mariano, P.S.; Herzberg, O.; Dunaway-Mariano, D. Mechanisms of catalysis and inhibition operative in the arginine deiminase from the human pathogen Giardia lamblia (2009), Bioorg. Chem., 37, 149-161.
[Zhu 2010] Zhu, L.; Tee, K.L.; Roccatano, D.; Sonmez, B.; Ni, Y.; Sun, Z.H.; Schwaneberg, U. Directed evolution of an antitumor drug (arginine deiminase PpADI) for increased activity at physiological pH (2010), ChemBioChem, 11, 691-697.
[Ni 2011] Ni, Y.; Liu, Y.; Schwaneberg, U.; Zhu, L.; Li, N.; Li, L.; Sun, Z. Rapid evolution of arginine deiminase for improved anti-tumor activity (2011), Appl. Microbiol. Biotechnol., 90, 193-201.
[Jamil 2015] Jamil, S.; Liu, M.H.; Liu, Y.M.; Han, R.Z.; Xu, G.C.; Ni, Y. Hydrophobic mutagenesis and semi-rational engineering of arginine deiminase for markedly enhanced stability and catalytic efficiency (2015), Appl. Biochem. Biotechnol., 176, 1335-1350 .
[Cheng 2015] Cheng, F.; Zhu, L.; Lue, H.; Bernhagen, J.; Schwaneberg, U. Directed arginine deiminase evolution for efficient inhibition of arginine-auxotrophic melanomas (2015), Appl. Microbiol. Biotechnol., 99, 1237-1247 .
[El-Sayed 2015] El-Sayed, A.; Hassan, M.; Nada, H. Purification, immobilization, and biochemical characterization of L-arginine deiminase from thermophilic Aspergillus fumigatus KJ434941 Anticancer activity in vitro (2015), Biotechnol. Prog., 31, 396-405 .
[Trejo-Soto 2016] Trejo-Soto, P.J.; Aguayo-Ortiz, R.; Yepez-Mulia, L.; Hernandez-Campos, A.; Medina-Franco, J.L.; Castillo, R. Insights into the structure and inhibition of Giardia intestinalis arginine deiminase homology modeling, docking, and molecular dynamics studies (2016), J. Biomol. Struct. Dyn., 34, 732-748 .